SLBP: pathway-derived functional interactions
Reactome functional interaction network. Organism: Homo sapiens.

- SLBP is acted on by [activation] AAAS, NDC1, NUP107, NUP133, NUP153, NUP155, NUP160, NUP188, NUP205, NUP210, NUP214, NUP35, NUP37, NUP42, NUP43, NUP50, NUP54, NUP58, NUP62, NUP85, NUP88, NUP93, NUP98, POM121, POM121C, RAE1, RANBP2, SEC13, SEH1L, TPR.
- SLBP is functionally linked, without direction, to [same complex, shared input] ALYREF, EIF4E, LSM10, LSM11, NCBP1, NCBP2, NXF1, SNRPB, SNRPD3, SNRPE, SNRPF, SNRPG, ZNF473.